MNXR154146: 8-methyl-nonanoyl-ACP malonyl-acyl-carrier-protein C-acyltransferase decarboxylating

Reaction: 10-methyl-3-oxo-undecanoyl-ACP + CO2 + acyl carrier protein = 8-methyl-nonanoyl-ACP + carboxyacetyl-[acyl-carrier protein]
Not balanced or not checked.
Compounds:
- 10-methyl-3-oxo-undecanoyl-ACP (MNXM1091487; biggM:10m3ouACP)
- CO2 (MNXM13; chebi:16526), CO2, charge 0, SMILES O=C=O
- acyl carrier protein (named as in the source reaction)
- 8-methyl-nonanoyl-ACP (MNXM1092020; biggM:8mcACP)
- carboxyacetyl-[acyl-carrier protein] (MNXM731937; chebi:17330), C3H3O3S*, charge 0, SMILES [*]SC(=O)CC(=O)O

The same reaction in each source database:
- BiGG 8MNAMC (8-methyl-nonanoyl-ACP malonyl-acyl-carrier-protein C-acyltransferase decarboxylating): Acyl carrier protein + CO2 CO2 + 10-methyl-3-oxo-undecanoyl-ACP = H+ + Malonyl-[acyl-carrier protein] + 8-methyl-nonanoyl-ACP
